MNXR171206: reaction in the MetaNetX namespace

Reaction: 2 Fe(II)-[cytochrome b5] (MNXM1090125) + 4alpha-hydroxymethyl,4beta,14alpha-dimethyl-9beta,19-cyclo-5alpha-ergost-24(24(1))-en-3beta-ol (MNXM726088) + O2 (MNXM735438) = 2 Fe(III)-[cytochrome b5] (MNXM1090126) + 4alpha-formyl,4beta,14alpha-dimethyl-9beta,19-cyclo-5alpha-ergost-24(24(1))-en-3beta-ol (MNXM726077) + 2 H2O (WATER)
Not balanced or not checked.
Compounds:
- Fe(II)-[cytochrome b5] (MNXM1090125; rheaG:10438)
- 4alpha-hydroxymethyl,4beta,14alpha-dimethyl-9beta,19-cyclo-5alpha-ergost-24(24(1))-en-3beta-ol (MNXM726088; chebi:142917), C31H52O2, charge 0, SMILES C=C(CC[C@@H](C)[C@H]1CC[C@@]2(C)[C@@H]3CC[C@H]4[C@](C)(CO)[C@@H](O)CC[C@@]45C[C@@]35CC[C@]12C)C(C)C
- O2 (MNXM735438; chebi:15379), O2, charge 0, SMILES O=O
- Fe(III)-[cytochrome b5] (MNXM1090126; rheaG:10439)
- 4alpha-formyl,4beta,14alpha-dimethyl-9beta,19-cyclo-5alpha-ergost-24(24(1))-en-3beta-ol (MNXM726077; chebi:142918), C31H50O2, charge 0, SMILES C=C(CC[C@@H](C)[C@H]1CC[C@@]2(C)[C@@H]3CC[C@H]4[C@](C)(C=O)[C@@H](O)CC[C@@]45C[C@@]35CC[C@]12C)C(C)C
- H2O (WATER; mnx:WATER), H2O, charge 0, SMILES [H]O[H]

The same reaction in each source database:
- Rhea 58860: 4alpha-hydroxymethyl,4beta,14alpha-dimethyl-9beta,19-cyclo-5alpha-ergost-24(24(1))-en-3beta-ol + 2 Fe(II)-[cytochrome b5] + O2 + 2 H(+) = 4alpha-formyl,4beta,14alpha-dimethyl-9beta,19-cyclo-5alpha-ergost-24(24(1))-en-3beta-ol + 2 Fe(III)-[cytochrome b5] + 2 H2O
